A KEGG ortholog group

Functional classification:
  KEGG Orthology (KO) > Brite Hierarchies > Protein families: genetic information processing > Transcription factors
  Transcription factors > Eukaryotic type > Helix-turn-helix > Tryptophan clusters Ets-type

Name of this ortholog: ETS-type family, other
KEGG ortholog K09443

Genes in model organisms:
  Drosophila melanogaster (fruit fly): Ets21C

References:
  Chen T et al. Isolation and characterization of five Drosophila genes that encode an ets-related DNA binding domain. Dev Biol 151:176-91 (1992) PMID:1577186
